Air Pollutants (part 35 of 72)
Homo sapiens, Comparative Toxicogenomics Database, MeSH D000393

- [TAB2 mRNA affects the susceptibility to [Air Pollutants results in increased abundance of Particulate Matter]] which results in increased expression of MAPK8 mRNA (PMID 34331613)
- [Air Pollutants results in increased abundance of Particulate Matter] which results in increased expression of MAPK8IP1 mRNA (PMID 37586242)
- [Smoke results in increased abundance of Air Pollutants] which results in increased expression of MAPK8IP1 mRNA (PMID 38245732)
- [Air Pollutants results in increased abundance of Ozone] which affects the expression of MAPK8IP3 mRNA (PMID 35430440)
- [Air Pollutants results in increased abundance of Particulate Matter] which results in increased expression of MAPK8IP3 mRNA (PMID 37586242)
- [Air Pollutants results in increased abundance of [Acrolein co-treated with methacrylaldehyde co-treated with alpha-pinene co-treated with Ozone]] which results in decreased expression of MAPKAPK3 mRNA (PMID 32699268)
- [Air Pollutants results in increased abundance of Particulate Matter] which results in decreased expression of MAPRE2 mRNA (PMID 38156290)
- [Air Pollutants results in increased abundance of Particulate Matter] which results in increased expression of MAPRE3 mRNA (PMID 37586242)
- [Smoke results in increased abundance of Air Pollutants] which results in increased expression of MAPRE3 mRNA (PMID 38245732)
- [Air Pollutants results in increased abundance of Particulate Matter] which results in decreased expression of MAPT mRNA (PMID 38156290)
- [Air Pollutants results in increased abundance of Particulate Matter] which results in increased expression of MARCHF10 mRNA (PMID 37586242)
- [Air Pollutants results in increased abundance of Particulate Matter] which results in decreased expression of MARCHF2 mRNA (PMID 38156290)
- [Air Pollutants results in increased abundance of Particulate Matter] which results in decreased expression of MARCHF5 mRNA (PMID 37586242)
- [Air Pollutants results in increased abundance of Particulate Matter analog] which results in decreased expression of MARCKS mRNA (PMID 38156290)
- [Air Pollutants results in increased abundance of Particulate Matter] which results in decreased expression of MARCKS mRNA (PMID 38156290)
- [Air Pollutants results in increased abundance of Particulate Matter] which results in decreased expression of MARCKSL1 mRNA (PMID 38156290)
- [Air Pollutants results in increased abundance of Particulate Matter] which results in increased expression of MARCO mRNA (PMID 37586242)
- [Air Pollutants results in increased abundance of Ozone] which affects the expression of MARK2 mRNA (PMID 35430440)
- [Air Pollutants results in increased abundance of [Acrolein co-treated with methacrylaldehyde co-treated with alpha-pinene co-treated with Ozone]] which results in increased oxidation of MARK3 mRNA (PMID 32699268)
- [Air Pollutants results in increased abundance of Ozone] which affects the expression of MARS mRNA (PMID 35430440)
- [Air Pollutants results in increased abundance of Particulate Matter analog] which results in increased expression of MARS1 mRNA (PMID 38156290)
- [Air Pollutants results in increased abundance of Particulate Matter] which results in increased expression of MARS1 mRNA (PMID 38156290)
- [Air Pollutants results in increased abundance of Ozone] which affects the expression of MAST3 mRNA (PMID 35430440)
- [Air Pollutants results in increased abundance of Particulate Matter] which results in decreased expression of MASTL mRNA (PMID 37586242)
- [[Coal results in increased abundance of Smoke] which results in increased abundance of Air Pollutants] which results in decreased expression of MASTL mRNA (PMID 26468118)
- [Air Pollutants results in increased abundance of [Acrolein co-treated with methacrylaldehyde co-treated with alpha-pinene co-treated with Ozone]] which results in increased oxidation of MAT2B mRNA (PMID 32699268)
- [Air Pollutants results in increased abundance of Ozone] which affects the expression of MAT2B mRNA (PMID 35430440)
- [Air Pollutants results in increased abundance of Particulate Matter] which results in decreased expression of MATN3 mRNA (PMID 37586242)
- [Air Pollutants results in increased abundance of Particulate Matter] which results in increased expression of MATN4 mRNA (PMID 37586242)
- [Air Pollutants results in increased abundance of [Acrolein co-treated with methacrylaldehyde co-treated with alpha-pinene co-treated with Ozone]] which results in increased oxidation of MATR3 mRNA (PMID 32699268)
- [Smoke results in increased abundance of Air Pollutants] which results in decreased expression of MATR3 mRNA (PMID 38245732)
- [Air Pollutants results in increased abundance of Ozone] which affects the expression of MAU2 mRNA (PMID 35430440)
- [Air Pollutants results in increased abundance of Ozone] which affects the expression of MAVS mRNA (PMID 35430440)
- [Air Pollutants results in increased abundance of Ozone] which affects the expression of MAZ mRNA (PMID 35430440)
- [Air Pollutants results in increased abundance of Particulate Matter] which results in increased expression of MAZ mRNA (PMID 37586242)
- [Air Pollutants results in increased abundance of Nitrogen Oxides] which affects the methylation of MB21D2 gene (PMID 34941772)
- [Air Pollutants results in increased abundance of Particulate Matter] which results in decreased expression of MB21D2 mRNA (PMID 37586242)
- [Air Pollutants results in increased abundance of [Acrolein co-treated with methacrylaldehyde co-treated with alpha-pinene co-treated with Ozone]] which results in increased expression of and results in increased oxidation of MBD1 mRNA (PMID 32699268)
- [Air Pollutants results in increased abundance of Particulate Matter] which results in increased expression of MBD1 mRNA (PMID 38156290)
- [Air Pollutants results in increased abundance of [Acrolein co-treated with methacrylaldehyde co-treated with alpha-pinene co-treated with Ozone]] which results in increased expression of MBD2 mRNA (PMID 32699268)
- [Air Pollutants results in increased abundance of Particulate Matter] which results in decreased expression of MBD4 mRNA (PMID 37586242)
- [Air Pollutants results in increased abundance of Ozone] which affects the expression of MBD5 mRNA (PMID 35430440)
- [Air Pollutants results in increased abundance of Particulate Matter] which results in decreased expression of MBD5 mRNA (PMID 37586242)
- [Air Pollutants results in increased abundance of Ozone] which affects the expression of MBD6 mRNA (PMID 35430440)
- [Air Pollutants results in increased abundance of Particulate Matter] which results in increased expression of MBD6 mRNA (PMID 37586242)
- [Air Pollutants results in increased abundance of Particulate Matter] which results in decreased expression of MBIP mRNA (PMID 37586242)
- [Air Pollutants results in increased abundance of [Acrolein co-treated with methacrylaldehyde co-treated with alpha-pinene co-treated with Ozone]] which results in decreased expression of and results in increased oxidation of MBNL1 mRNA (PMID 32699268)
- [Air Pollutants results in increased abundance of Particulate Matter] which results in decreased expression of MBNL2 mRNA (PMID 38156290)
- [Smoke results in increased abundance of Air Pollutants] which results in decreased expression of MBNL2 mRNA (PMID 38245732)
- [Air Pollutants results in increased abundance of Particulate Matter] which results in increased expression of MBNL3 mRNA (PMID 38200189)
- [Air Pollutants results in increased abundance of Ozone] which affects the expression of MBOAT7 mRNA (PMID 35430440)
- [Smoke results in increased abundance of Air Pollutants] which results in increased expression of MBOAT7 mRNA (PMID 38245732)
- [Air Pollutants results in increased abundance of [Acrolein co-treated with methacrylaldehyde co-treated with alpha-pinene co-treated with Ozone]] which results in increased oxidation of MBP mRNA (PMID 32699268)
- [Air Pollutants results in increased abundance of Ozone] which affects the expression of MBTPS1 mRNA (PMID 35430440)
- [Air Pollutants results in increased abundance of Particulate Matter analog] which results in decreased expression of MC1R mRNA (PMID 38156290)
- [Air Pollutants results in increased abundance of Particulate Matter] which results in decreased expression of MCAM mRNA (PMID 38156290)
- [Smoke results in increased abundance of Air Pollutants] which results in decreased expression of MCAM mRNA (PMID 38245732)
- [Air Pollutants results in increased abundance of Particulate Matter] which results in decreased expression of MCAT mRNA (PMID 38156290)
- [Smoke results in increased abundance of Air Pollutants] which results in increased expression of MCAT mRNA (PMID 38245732)
- [Air Pollutants results in increased abundance of Particulate Matter analog] which results in decreased expression of MCC mRNA (PMID 38156290)
- [Air Pollutants results in increased abundance of Particulate Matter] which results in decreased expression of MCC mRNA (PMID 37586242, 38156290)
- [Air Pollutants results in increased abundance of Ozone] which affects the methylation of MCCC1 gene (PMID 35835166)
- [Air Pollutants results in increased abundance of Particulate Matter] which results in decreased expression of MCEE mRNA (PMID 37586242)
- [Air Pollutants results in increased abundance of Nitrogen Dioxide] which results in decreased methylation of MCF2L gene (PMID 28843141)
- [Air Pollutants results in increased abundance of [Acrolein co-treated with methacrylaldehyde co-treated with alpha-pinene co-treated with Ozone]] which results in decreased expression of and results in increased oxidation of MCFD2 mRNA (PMID 32699268)
- [Air Pollutants results in increased abundance of Ozone] which affects the expression of MCFD2 mRNA (PMID 35430440)
- [Air Pollutants results in increased abundance of Particulate Matter] which results in decreased expression of MCM10 mRNA (PMID 37586242)
- [Air Pollutants results in increased abundance of [Acrolein co-treated with methacrylaldehyde co-treated with alpha-pinene co-treated with Ozone]] which results in increased oxidation of MCM2 mRNA (PMID 32699268)
- [Air Pollutants results in increased abundance of Particulate Matter] which results in decreased expression of MCM2 mRNA (PMID 37586242)
- [Smoke results in increased abundance of Air Pollutants] which results in increased expression of MCM2 mRNA (PMID 38245732)
- [[Coal results in increased abundance of Smoke] which results in increased abundance of Air Pollutants] which results in decreased expression of MCM4 mRNA (PMID 26468118)
- [Air Pollutants results in increased abundance of [Acrolein co-treated with methacrylaldehyde co-treated with alpha-pinene co-treated with Ozone]] which results in increased oxidation of MCM5 mRNA (PMID 32699268)
- [Air Pollutants results in increased abundance of Ozone] which affects the expression of MCM5 mRNA (PMID 35430440)
- [Smoke results in increased abundance of Air Pollutants] which results in increased expression of MCM5 mRNA (PMID 38245732)
- [Air Pollutants results in increased abundance of [Acrolein co-treated with methacrylaldehyde co-treated with alpha-pinene co-treated with Ozone]] which results in increased oxidation of MCM6 mRNA (PMID 32699268)
- [Air Pollutants results in increased abundance of Particulate Matter] which results in decreased expression of MCM6 mRNA (PMID 37586242)
- [Air Pollutants results in increased abundance of Ozone] which affects the expression of MCM8 mRNA (PMID 35430440)
- [Air Pollutants results in increased abundance of Particulate Matter] which results in decreased expression of MCMBP mRNA (PMID 37586242)
- [Air Pollutants results in increased abundance of Ozone] which affects the expression of MCOLN1 mRNA (PMID 35430440)
- [Air Pollutants results in increased abundance of Particulate Matter] which results in increased expression of MCOLN3 mRNA (PMID 38156290)
- [Air Pollutants results in increased abundance of Particulate Matter analog] which results in decreased expression of MCRIP2 mRNA (PMID 38156290)
- [Air Pollutants results in increased abundance of Ozone] which affects the expression of MCTP1 mRNA (PMID 35430440)
- [Air Pollutants results in increased abundance of Particulate Matter] which results in decreased expression of MCTP1 mRNA (PMID 37586242)
- [Air Pollutants results in increased abundance of Particulate Matter] which results in increased expression of MCTP1 mRNA (PMID 38156290)
- [Air Pollutants results in increased abundance of Ozone] which affects the expression of MCTP2 mRNA (PMID 35430440)
- [Air Pollutants results in increased abundance of Ozone] which affects the expression of MCTS1 mRNA (PMID 35430440)
- [Smoke results in increased abundance of Air Pollutants] which results in decreased expression of MCTS1 mRNA (PMID 38245732)
- [Air Pollutants results in increased abundance of [Acrolein co-treated with methacrylaldehyde co-treated with alpha-pinene co-treated with Ozone]] which results in increased oxidation of MCU mRNA (PMID 32699268)
- [Air Pollutants results in increased abundance of Particulate Matter] which results in decreased expression of MCUB mRNA (PMID 37586242)
- [Smoke results in increased abundance of Air Pollutants] which results in decreased expression of MDFI mRNA (PMID 38245732)
- [Air Pollutants results in increased abundance of Particulate Matter] which results in decreased expression of MDFIC mRNA (PMID 37586242)
- [Air Pollutants results in increased abundance of Ozone] which affects the expression of MDH1 mRNA (PMID 35430440)
- [Air Pollutants results in increased abundance of Particulate Matter] which results in decreased expression of MDH1 mRNA (PMID 37586242)
- [Smoke results in increased abundance of Air Pollutants] which results in increased expression of MDH1B mRNA (PMID 38245732)
- [Air Pollutants results in increased abundance of Particulate Matter] which results in decreased expression of MDH2 mRNA (PMID 37586242)
- [Air Pollutants results in increased abundance of Particulate Matter] which results in increased expression of MDK mRNA (PMID 37586242)
- [Air Pollutants results in increased abundance of Particulate Matter] which results in decreased expression of MDM1 mRNA (PMID 37586242)
- [Smoke results in increased abundance of Air Pollutants] which results in increased expression of MDM1 mRNA (PMID 38245732)
- [Air Pollutants results in increased abundance of Particulate Matter] which results in increased expression of MDM2 mRNA (PMID 36442402, 38156290)
- [Air Pollutants results in increased abundance of [Acrolein co-treated with methacrylaldehyde co-treated with alpha-pinene co-treated with Ozone]] which affects the expression of MDM4 mRNA (PMID 32699268)
- [Air Pollutants results in increased abundance of [Acrolein co-treated with methacrylaldehyde co-treated with alpha-pinene co-treated with Ozone]] which results in decreased expression of and results in increased oxidation of MDN1 mRNA (PMID 32699268)
- [Air Pollutants results in increased abundance of Particulate Matter analog] which results in increased expression of ME1 mRNA (PMID 38156290)
- [Air Pollutants results in increased abundance of Particulate Matter] which results in decreased expression of ME1 mRNA (PMID 37586242)
- [Smoke results in increased abundance of Air Pollutants] which results in increased expression of ME1 mRNA (PMID 38245732)
- [Air Pollutants results in increased abundance of [Acrolein co-treated with methacrylaldehyde co-treated with alpha-pinene co-treated with Ozone]] which results in increased expression of ME2 mRNA (PMID 32699268)
- [Smoke results in increased abundance of Air Pollutants] which results in increased expression of ME3 mRNA (PMID 38245732)
- [Air Pollutants results in increased abundance of [Acrolein co-treated with methacrylaldehyde co-treated with alpha-pinene co-treated with Ozone]] which results in increased oxidation of MEA1 mRNA (PMID 32699268)
- [Air Pollutants results in increased abundance of Particulate Matter] which results in decreased expression of MECOM mRNA (PMID 38156290)
- [[Coal results in increased abundance of Smoke] which results in increased abundance of Air Pollutants] which results in decreased expression of MECOM mRNA (PMID 26468118)
- [Air Pollutants results in increased abundance of [Acrolein co-treated with methacrylaldehyde co-treated with alpha-pinene co-treated with Ozone]] which results in decreased expression of and results in increased oxidation of MECP2 mRNA (PMID 32699268)
- [Air Pollutants results in increased abundance of Ozone] which affects the expression of MECP2 mRNA (PMID 35430440)
- [Air Pollutants results in increased abundance of [Acrolein co-treated with methacrylaldehyde co-treated with alpha-pinene co-treated with Ozone]] which results in increased expression of MECR mRNA (PMID 32699268)
- [Air Pollutants results in increased abundance of Ozone] which affects the expression of MECR mRNA (PMID 35430440)
- [Air Pollutants results in increased abundance of Ozone] which affects the expression of MED1 mRNA (PMID 35430440)
- [Air Pollutants results in increased abundance of Ozone] which affects the expression of MED12 mRNA (PMID 35430440)
- [Air Pollutants results in increased abundance of Particulate Matter] which results in increased expression of MED12 mRNA (PMID 37586242)
- [Air Pollutants results in increased abundance of Ozone] which affects the expression of MED16 mRNA (PMID 35430440)
- [Air Pollutants results in increased abundance of Particulate Matter] which results in decreased expression of MED17 mRNA (PMID 37586242)
- [Air Pollutants results in increased abundance of Particulate Matter] which results in decreased expression of MED19 mRNA (PMID 37586242)
- [Air Pollutants results in increased abundance of Particulate Matter] which results in decreased expression of MED21 mRNA (PMID 37586242)
- [Air Pollutants results in increased abundance of [Acrolein co-treated with methacrylaldehyde co-treated with alpha-pinene co-treated with Ozone]] which results in increased oxidation of MED22 mRNA (PMID 32699268)
- [Air Pollutants results in increased abundance of [Acrolein co-treated with methacrylaldehyde co-treated with alpha-pinene co-treated with Ozone]] which results in increased expression of MED23 mRNA (PMID 32699268)
- [Air Pollutants results in increased abundance of Ozone] which affects the expression of MED25 mRNA (PMID 35430440)
- [Smoke results in increased abundance of Air Pollutants] which results in increased expression of MED25 mRNA (PMID 38245732)
- [Air Pollutants results in increased abundance of [Acrolein co-treated with methacrylaldehyde co-treated with alpha-pinene co-treated with Ozone]] which results in increased oxidation of MED29 mRNA (PMID 32699268)
- [Air Pollutants results in increased abundance of Particulate Matter] which results in decreased expression of MED30 mRNA (PMID 37586242)
- [Air Pollutants results in increased abundance of Ozone] which affects the expression of MED31 mRNA (PMID 35430440)
- [Air Pollutants results in increased abundance of Particulate Matter] which results in decreased expression of MED4 mRNA (PMID 37586242)
- [Air Pollutants results in increased abundance of Ozone] which affects the expression of MED7 mRNA (PMID 35430440)
- [Air Pollutants results in increased abundance of Particulate Matter] which results in increased expression of MED8 mRNA (PMID 38156290)
- [Air Pollutants results in increased abundance of [Acrolein co-treated with methacrylaldehyde co-treated with alpha-pinene co-treated with Ozone]] which results in decreased expression of MEF2A mRNA (PMID 32699268)
- [Air Pollutants results in increased abundance of Particulate Matter] which results in increased expression of MEF2A mRNA (PMID 38156290)
- [Air Pollutants results in increased abundance of Ozone] which affects the expression of MEF2B mRNA (PMID 35430440)
- [Air Pollutants results in increased abundance of Ozone] which results in increased expression of MEF2C mRNA (PMID 26035830)
- [Air Pollutants results in increased abundance of Particulate Matter] which results in increased expression of MEF2D mRNA (PMID 37586242)
- [Air Pollutants results in increased abundance of Ozone] which affects the expression of MEFV mRNA (PMID 35430440)
- [Air Pollutants results in increased abundance of Particulate Matter] which results in increased expression of MEFV mRNA (PMID 37586242)
- [Air Pollutants results in increased abundance of Ozone] which affects the expression of MEGF6 mRNA (PMID 35430440)
- [Air Pollutants results in increased abundance of Particulate Matter analog] which results in decreased expression of MEGF6 mRNA (PMID 38156290)
- [Air Pollutants results in increased abundance of [Acrolein co-treated with methacrylaldehyde co-treated with alpha-pinene co-treated with Ozone]] which results in increased oxidation of MEGF8 mRNA (PMID 32699268)
- [Air Pollutants results in increased abundance of Particulate Matter analog] which results in decreased expression of MEGF9 mRNA (PMID 38156290)
- [Air Pollutants results in increased abundance of Particulate Matter] which results in decreased expression of MEGF9 mRNA (PMID 38156290)
- [Smoke results in increased abundance of Air Pollutants] which results in decreased expression of MEGF9 mRNA (PMID 38245732)
- [Air Pollutants results in increased abundance of Particulate Matter analog] which results in decreased expression of MEIS1 mRNA (PMID 38156290)
- [Air Pollutants results in increased abundance of Particulate Matter] which results in decreased expression of MEIS1 mRNA (PMID 38156290)
- [Air Pollutants results in increased abundance of Nitrogen Dioxide] which results in decreased methylation of MEIS2 gene (PMID 28843141)
- [Air Pollutants results in increased abundance of Particulate Matter] which results in decreased expression of MEIS2 mRNA (PMID 37586242)
- [Air Pollutants results in increased abundance of Particulate Matter] which results in decreased expression of MELK mRNA (PMID 37586242)
- [Smoke results in increased abundance of Air Pollutants] which results in decreased expression of MELTF mRNA (PMID 38245732)
- [Air Pollutants results in increased abundance of Ozone] which affects the expression of MEMO1 mRNA (PMID 35430440)
- [Air Pollutants results in increased abundance of Particulate Matter] which results in increased expression of MEN1 mRNA (PMID 37586242)
- [Air Pollutants results in increased abundance of Ozone] which affects the expression of MEPCE mRNA (PMID 35430440)
- [Air Pollutants results in increased abundance of Ozone] which results in increased expression of MERTK mRNA (PMID 26035830)
- [Air Pollutants results in increased abundance of Particulate Matter] which results in increased expression of MERTK mRNA (PMID 38156290)
- [Air Pollutants results in increased abundance of [Acrolein co-treated with methacrylaldehyde co-treated with alpha-pinene co-treated with Ozone]] which results in increased oxidation of MEST mRNA (PMID 32699268)
- [Air Pollutants results in increased abundance of Particulate Matter analog] which results in decreased expression of MEST mRNA (PMID 38156290)
- [Air Pollutants results in increased abundance of Particulate Matter] which results in decreased expression of MEST mRNA (PMID 37586242, 38156290)
- [Smoke results in increased abundance of Air Pollutants] which results in decreased expression of MET mRNA (PMID 38245732)
- [Air Pollutants results in increased abundance of Nitrogen Dioxide] which affects the methylation of METRNL gene (PMID 38723642)
- [Air Pollutants results in increased abundance of Ozone] which affects the expression of METRNL mRNA (PMID 35430440)
- [Air Pollutants results in increased abundance of Particulate Matter analog] which results in decreased expression of METRNL mRNA (PMID 38156290)
- [Air Pollutants results in increased abundance of Particulate Matter] which affects the methylation of METRNL gene (PMID 38723642)
- [Air Pollutants results in increased abundance of Particulate Matter] which results in decreased expression of METRNL mRNA (PMID 37586242)
- [Air Pollutants results in increased abundance of Particulate Matter] which results in decreased expression of METTL1 mRNA (PMID 37586242)
- [Air Pollutants results in increased abundance of Ozone] which affects the expression of METTL16 mRNA (PMID 35430440)
- [Air Pollutants results in increased abundance of [Acrolein co-treated with methacrylaldehyde co-treated with alpha-pinene co-treated with Ozone]] which results in increased oxidation of METTL17 mRNA (PMID 32699268)
- [Air Pollutants results in increased abundance of Particulate Matter] which results in decreased expression of METTL17 mRNA (PMID 37586242)
- [Air Pollutants results in increased abundance of [Acrolein co-treated with methacrylaldehyde co-treated with alpha-pinene co-treated with Ozone]] which results in decreased expression of METTL18 mRNA (PMID 32699268)
- [Air Pollutants results in increased abundance of Ozone] which affects the expression of METTL18 mRNA (PMID 35430440)
- [Air Pollutants results in increased abundance of Particulate Matter] which results in decreased expression of METTL23 mRNA (PMID 37586242)
- [Air Pollutants results in increased abundance of Particulate Matter] which results in decreased expression of METTL25 mRNA (PMID 37586242, 38156290)
- [Smoke results in increased abundance of Air Pollutants] which results in increased expression of METTL27 mRNA (PMID 38245732)
- [Air Pollutants results in increased abundance of Ozone] which affects the expression of METTL2B mRNA (PMID 35430440)
- [Air Pollutants results in increased abundance of Particulate Matter] which results in decreased expression of METTL4 mRNA (PMID 37586242)
- [Air Pollutants results in increased abundance of Ozone] which affects the expression of METTL5 mRNA (PMID 35430440)
- [Smoke results in increased abundance of Air Pollutants] which results in decreased expression of METTL5 mRNA (PMID 38245732)
- [Air Pollutants results in increased abundance of [Acrolein co-treated with methacrylaldehyde co-treated with alpha-pinene co-treated with Ozone]] which results in increased expression of METTL8 mRNA (PMID 32699268)
- [Air Pollutants results in increased abundance of Particulate Matter] which results in decreased expression of METTL9 mRNA (PMID 37586242)
- [Smoke results in increased abundance of Air Pollutants] which results in decreased expression of METTL9 mRNA (PMID 38245732)
- [Smoke results in increased abundance of Air Pollutants] which results in decreased expression of MEX3D mRNA (PMID 38245732)
- [Air Pollutants results in increased abundance of Particulate Matter] which results in decreased expression of MFAP1 mRNA (PMID 37586242)
- [Air Pollutants results in increased abundance of Particulate Matter] which results in decreased expression of MFAP2 mRNA (PMID 37586242)
- [Air Pollutants results in increased abundance of Particulate Matter] which results in increased expression of MFAP4 mRNA (PMID 37586242)
- [Air Pollutants results in increased abundance of Particulate Matter] which results in decreased expression of MFAP5 mRNA (PMID 37586242)
- [Air Pollutants results in increased abundance of Particulate Matter] which results in decreased expression of MFHAS1 mRNA (PMID 37586242)
- [Air Pollutants results in increased abundance of [Acrolein co-treated with methacrylaldehyde co-treated with alpha-pinene co-treated with Ozone]] which results in increased oxidation of MFN1 mRNA (PMID 32699268)
- [Smoke results in increased abundance of Air Pollutants] which results in decreased expression of MFN1 mRNA (PMID 38245732)
- [Air Pollutants results in increased abundance of Particulate Matter analog] which results in decreased expression of MFSD2A mRNA (PMID 38156290)
- [Air Pollutants results in increased abundance of Particulate Matter] which results in increased expression of MFSD2A mRNA (PMID 38156290)
- [Smoke results in increased abundance of Air Pollutants] which results in increased expression of MFSD2A mRNA (PMID 38245732)
- [Air Pollutants results in increased abundance of [Acrolein co-treated with methacrylaldehyde co-treated with alpha-pinene co-treated with Ozone]] which results in increased expression of MFSD8 mRNA (PMID 32699268)
- [[Coal results in increased abundance of Smoke] which results in increased abundance of Air Pollutants] which results in decreased expression of MFSD8 mRNA (PMID 26468118)
- [Air Pollutants results in increased abundance of Ozone] which results in increased expression of MGAM mRNA (PMID 26035830)
- [Air Pollutants results in increased abundance of Particulate Matter analog] which results in decreased expression of MGARP mRNA (PMID 38156290)
- [Air Pollutants results in increased abundance of Particulate Matter] which results in decreased expression of MGARP mRNA (PMID 37586242, 38156290)
- [Air Pollutants results in increased abundance of [Acrolein co-treated with methacrylaldehyde co-treated with alpha-pinene co-treated with Ozone]] which results in increased oxidation of MGAT1 mRNA (PMID 32699268)
- [Air Pollutants results in increased abundance of Ozone] which affects the expression of MGAT4A mRNA (PMID 35430440)
- [Air Pollutants results in increased abundance of Particulate Matter] which results in decreased expression of MGAT4B mRNA (PMID 37586242)
- [Air Pollutants results in increased abundance of Particulate Matter] which results in decreased expression of MGAT5B mRNA (PMID 38156290)
- [Air Pollutants results in increased abundance of Particulate Matter] which results in decreased expression of MGLL mRNA (PMID 37586242)
- [Air Pollutants results in increased abundance of Particulate Matter] which results in increased expression of MGLL mRNA (PMID 38156290)
- [Air Pollutants results in increased abundance of Particulate Matter] which affects the methylation of MGMT gene (PMID 35835166)
